MNXR169152: reaction in the MetaNetX namespace

Reaction: 2 oxidized [2Fe-2S]-[ferredoxin] (MNXM1089881) + epoxypheophorbide a (MNXM730368) + H2O (WATER) = 2 reduced [2Fe-2S]-[ferredoxin] (MNXM1089882) + pheophorbide a (MNXM1108548) + O2 (MNXM735438)
Not balanced or not checked.
Compounds:
- oxidized [2Fe-2S]-[ferredoxin] (MNXM1089881; rheaG:10000)
- epoxypheophorbide a (MNXM730368; chebi:88233), C35H35N4O6, charge -1, SMILES C=CC1=C(C)/C2=C/C3=[NH+]/C(=C4\C5=C(C(=O)[C-]4C(=O)OC)C(C)=C(/C=C4\N=C(C(C)=C4CC)C4OC14N2)N5)[C@@H](CCC(=O)[O-])[C@@H]3C
- H2O (WATER; mnx:WATER), H2O, charge 0, SMILES [H]O[H]
- reduced [2Fe-2S]-[ferredoxin] (MNXM1089882; rheaG:10001)
- pheophorbide a (MNXM1108548; chebi:58687), C35H34N4O5, charge -2, SMILES C=CC1=C(C)/C2=C/C3=N/C(=C4\C5=C(C(=O)[C-]4C(=O)OC)C(C)=C(/C=C4\N=C(/C=C/1N2)C(C)=C4CC)N5)[C@@H](CCC(=O)[O-])[C@@H]3C
- O2 (MNXM735438; chebi:15379), O2, charge 0, SMILES O=O

The same reaction in each source database:
- Rhea 48160: pheophorbide a + 2 reduced [2Fe-2S]-[ferredoxin] + O2 + 3 H(+) = epoxypheophorbide a + 2 oxidized [2Fe-2S]-[ferredoxin] + H2O
